Organism: Drosophila melanogaster
Source: FlyPhoneDB

Ligand -> receptor pairs (+ joins subunits):
- egr -> grnd
- egr -> wgn

Ligand-side genes: egr (Tumor necrosis factor family member eiger)
Receptor genes: grnd (Tumor necrosis factor receptor superfamily member grnd); wgn (Tumor necrosis factor receptor superfamily member wgn)

Signalling family: TNF alpha signaling pathway